Curated chemical-gene interactions, Comparative Toxicogenomics Database (part 15 of 16)
Organism: Mus musculus

- [2,4,4'-trichlorobiphenyl co-treated with the compound co-treated with 2,4,5,2',5'-pentachlorobiphenyl co-treated with 2,2',3',4,4',5-hexachlorobiphenyl co-treated with 2,4,5,2',4',5'-hexachlorobiphenyl co-treated with PCB 180] results in decreased expression of THEM6 mRNA (PMID 25510870)
- [2,4,4'-trichlorobiphenyl co-treated with the compound co-treated with 2,4,5,2',5'-pentachlorobiphenyl co-treated with 2,2',3',4,4',5-hexachlorobiphenyl co-treated with 2,4,5,2',4',5'-hexachlorobiphenyl co-treated with PCB 180] results in decreased expression of THNSL2 mRNA (PMID 25510870)
- [2,4,4'-trichlorobiphenyl co-treated with the compound co-treated with 2,4,5,2',5'-pentachlorobiphenyl co-treated with 2,2',3',4,4',5-hexachlorobiphenyl co-treated with 2,4,5,2',4',5'-hexachlorobiphenyl co-treated with PCB 180] results in increased expression of THPO mRNA (PMID 25510870)
- [2,4,4'-trichlorobiphenyl co-treated with the compound co-treated with 2,4,5,2',5'-pentachlorobiphenyl co-treated with 2,2',3',4,4',5-hexachlorobiphenyl co-treated with 2,4,5,2',4',5'-hexachlorobiphenyl co-treated with PCB 180] results in decreased expression of THY1 mRNA (PMID 25510870)
- [2,4,4'-trichlorobiphenyl co-treated with the compound co-treated with 2,4,5,2',5'-pentachlorobiphenyl co-treated with 2,2',3',4,4',5-hexachlorobiphenyl co-treated with 2,4,5,2',4',5'-hexachlorobiphenyl co-treated with PCB 180] results in increased expression of TIA1 mRNA (PMID 25510870)
- [2,4,4'-trichlorobiphenyl co-treated with the compound co-treated with 2,4,5,2',5'-pentachlorobiphenyl co-treated with 2,2',3',4,4',5-hexachlorobiphenyl co-treated with 2,4,5,2',4',5'-hexachlorobiphenyl co-treated with PCB 180] results in increased expression of TICRR mRNA (PMID 25510870)
- [2,4,4'-trichlorobiphenyl co-treated with the compound co-treated with 2,4,5,2',5'-pentachlorobiphenyl co-treated with 2,2',3',4,4',5-hexachlorobiphenyl co-treated with 2,4,5,2',4',5'-hexachlorobiphenyl co-treated with PCB 180] results in increased expression of TIE1 mRNA (PMID 25510870)
- [2,4,4'-trichlorobiphenyl co-treated with the compound co-treated with 2,4,5,2',5'-pentachlorobiphenyl co-treated with 2,2',3',4,4',5-hexachlorobiphenyl co-treated with 2,4,5,2',4',5'-hexachlorobiphenyl co-treated with PCB 180] results in increased expression of TIMELESS mRNA (PMID 25510870)
- [2,4,4'-trichlorobiphenyl co-treated with the compound co-treated with 2,4,5,2',5'-pentachlorobiphenyl co-treated with 2,2',3',4,4',5-hexachlorobiphenyl co-treated with 2,4,5,2',4',5'-hexachlorobiphenyl co-treated with PCB 180] results in decreased expression of TIMM10B mRNA (PMID 25510870)
- [2,4,4'-trichlorobiphenyl co-treated with the compound co-treated with 2,4,5,2',5'-pentachlorobiphenyl co-treated with 2,2',3',4,4',5-hexachlorobiphenyl co-treated with 2,4,5,2',4',5'-hexachlorobiphenyl co-treated with PCB 180] results in decreased expression of TIMM8B mRNA (PMID 25510870)
- [2,4,4'-trichlorobiphenyl co-treated with the compound co-treated with 2,4,5,2',5'-pentachlorobiphenyl co-treated with 2,2',3',4,4',5-hexachlorobiphenyl co-treated with 2,4,5,2',4',5'-hexachlorobiphenyl co-treated with PCB 180] results in decreased expression of TIMMDC1 mRNA (PMID 25510870)
- [2,4,4'-trichlorobiphenyl co-treated with the compound co-treated with 2,4,5,2',5'-pentachlorobiphenyl co-treated with 2,2',3',4,4',5-hexachlorobiphenyl co-treated with 2,4,5,2',4',5'-hexachlorobiphenyl co-treated with PCB 180] results in decreased expression of TIMP4 mRNA (PMID 25510870)
- [2,4,4'-trichlorobiphenyl co-treated with the compound co-treated with 2,4,5,2',5'-pentachlorobiphenyl co-treated with 2,2',3',4,4',5-hexachlorobiphenyl co-treated with 2,4,5,2',4',5'-hexachlorobiphenyl co-treated with PCB 180] results in increased expression of TK1 mRNA (PMID 25510870)
- [2,4,4'-trichlorobiphenyl co-treated with the compound co-treated with 2,4,5,2',5'-pentachlorobiphenyl co-treated with 2,2',3',4,4',5-hexachlorobiphenyl co-treated with 2,4,5,2',4',5'-hexachlorobiphenyl co-treated with PCB 180] results in decreased expression of TLL1 mRNA (PMID 25510870)
- [2,4,4'-trichlorobiphenyl co-treated with the compound co-treated with 2,4,5,2',5'-pentachlorobiphenyl co-treated with 2,2',3',4,4',5-hexachlorobiphenyl co-treated with 2,4,5,2',4',5'-hexachlorobiphenyl co-treated with PCB 180] results in decreased expression of TLN2 mRNA (PMID 25510870)
- [2,4,4'-trichlorobiphenyl co-treated with the compound co-treated with 2,4,5,2',5'-pentachlorobiphenyl co-treated with 2,2',3',4,4',5-hexachlorobiphenyl co-treated with 2,4,5,2',4',5'-hexachlorobiphenyl co-treated with PCB 180] results in decreased expression of TLR11 mRNA (PMID 25510870)
- [2,4,4'-trichlorobiphenyl co-treated with the compound co-treated with 2,4,5,2',5'-pentachlorobiphenyl co-treated with 2,2',3',4,4',5-hexachlorobiphenyl co-treated with 2,4,5,2',4',5'-hexachlorobiphenyl co-treated with PCB 180] results in decreased expression of TM4SF20 mRNA (PMID 25510870)
- [2,4,4'-trichlorobiphenyl co-treated with the compound co-treated with 2,4,5,2',5'-pentachlorobiphenyl co-treated with 2,2',3',4,4',5-hexachlorobiphenyl co-treated with 2,4,5,2',4',5'-hexachlorobiphenyl co-treated with PCB 180] results in decreased expression of TM6SF2 mRNA (PMID 25510870)
- [2,4,4'-trichlorobiphenyl co-treated with the compound co-treated with 2,4,5,2',5'-pentachlorobiphenyl co-treated with 2,2',3',4,4',5-hexachlorobiphenyl co-treated with 2,4,5,2',4',5'-hexachlorobiphenyl co-treated with PCB 180] results in increased expression of TMED5 mRNA (PMID 25510870)
- [2,4,4'-trichlorobiphenyl co-treated with the compound co-treated with 2,4,5,2',5'-pentachlorobiphenyl co-treated with 2,2',3',4,4',5-hexachlorobiphenyl co-treated with 2,4,5,2',4',5'-hexachlorobiphenyl co-treated with PCB 180] results in increased expression of TMED9 mRNA (PMID 25510870)
- [2,4,4'-trichlorobiphenyl co-treated with the compound co-treated with 2,4,5,2',5'-pentachlorobiphenyl co-treated with 2,2',3',4,4',5-hexachlorobiphenyl co-treated with 2,4,5,2',4',5'-hexachlorobiphenyl co-treated with PCB 180] results in decreased expression of TMEM130 mRNA (PMID 25510870)
- [2,4,4'-trichlorobiphenyl co-treated with the compound co-treated with 2,4,5,2',5'-pentachlorobiphenyl co-treated with 2,2',3',4,4',5-hexachlorobiphenyl co-treated with 2,4,5,2',4',5'-hexachlorobiphenyl co-treated with PCB 180] results in decreased expression of TMEM132E mRNA (PMID 25510870)
- [2,4,4'-trichlorobiphenyl co-treated with the compound co-treated with 2,4,5,2',5'-pentachlorobiphenyl co-treated with 2,2',3',4,4',5-hexachlorobiphenyl co-treated with 2,4,5,2',4',5'-hexachlorobiphenyl co-treated with PCB 180] results in decreased expression of TMEM160 mRNA (PMID 25510870)
- [2,4,4'-trichlorobiphenyl co-treated with the compound co-treated with 2,4,5,2',5'-pentachlorobiphenyl co-treated with 2,2',3',4,4',5-hexachlorobiphenyl co-treated with 2,4,5,2',4',5'-hexachlorobiphenyl co-treated with PCB 180] results in decreased expression of TMEM163 mRNA (PMID 25510870)
- [2,4,4'-trichlorobiphenyl co-treated with the compound co-treated with 2,4,5,2',5'-pentachlorobiphenyl co-treated with 2,2',3',4,4',5-hexachlorobiphenyl co-treated with 2,4,5,2',4',5'-hexachlorobiphenyl co-treated with PCB 180] results in increased expression of TMEM171 mRNA (PMID 25510870)
- [2,4,4'-trichlorobiphenyl co-treated with the compound co-treated with 2,4,5,2',5'-pentachlorobiphenyl co-treated with 2,2',3',4,4',5-hexachlorobiphenyl co-treated with 2,4,5,2',4',5'-hexachlorobiphenyl co-treated with PCB 180] results in decreased expression of TMEM179 mRNA (PMID 25510870)
- [2,4,4'-trichlorobiphenyl co-treated with the compound co-treated with 2,4,5,2',5'-pentachlorobiphenyl co-treated with 2,2',3',4,4',5-hexachlorobiphenyl co-treated with 2,4,5,2',4',5'-hexachlorobiphenyl co-treated with PCB 180] results in decreased expression of TMEM181A mRNA (PMID 25510870)
- [2,4,4'-trichlorobiphenyl co-treated with the compound co-treated with 2,4,5,2',5'-pentachlorobiphenyl co-treated with 2,2',3',4,4',5-hexachlorobiphenyl co-treated with 2,4,5,2',4',5'-hexachlorobiphenyl co-treated with PCB 180] results in decreased expression of TMEM181B-PS mRNA (PMID 25510870)
- [2,4,4'-trichlorobiphenyl co-treated with the compound co-treated with 2,4,5,2',5'-pentachlorobiphenyl co-treated with 2,2',3',4,4',5-hexachlorobiphenyl co-treated with 2,4,5,2',4',5'-hexachlorobiphenyl co-treated with PCB 180] results in decreased expression of TMEM229B mRNA (PMID 25510870)
- [2,4,4'-trichlorobiphenyl co-treated with the compound co-treated with 2,4,5,2',5'-pentachlorobiphenyl co-treated with 2,2',3',4,4',5-hexachlorobiphenyl co-treated with 2,4,5,2',4',5'-hexachlorobiphenyl co-treated with PCB 180] results in increased expression of TMEM252 mRNA (PMID 25510870)
- [2,4,4'-trichlorobiphenyl co-treated with the compound co-treated with 2,4,5,2',5'-pentachlorobiphenyl co-treated with 2,2',3',4,4',5-hexachlorobiphenyl co-treated with 2,4,5,2',4',5'-hexachlorobiphenyl co-treated with PCB 180] results in decreased expression of TMEM255A mRNA (PMID 25510870)
- [2,4,4'-trichlorobiphenyl co-treated with the compound co-treated with 2,4,5,2',5'-pentachlorobiphenyl co-treated with 2,2',3',4,4',5-hexachlorobiphenyl co-treated with 2,4,5,2',4',5'-hexachlorobiphenyl co-treated with PCB 180] results in decreased expression of TMEM38A mRNA (PMID 25510870)
- [2,4,4'-trichlorobiphenyl co-treated with the compound co-treated with 2,4,5,2',5'-pentachlorobiphenyl co-treated with 2,2',3',4,4',5-hexachlorobiphenyl co-treated with 2,4,5,2',4',5'-hexachlorobiphenyl co-treated with PCB 180] results in increased expression of TMEM51OS1 mRNA (PMID 25510870)
- [2,4,4'-trichlorobiphenyl co-treated with the compound co-treated with 2,4,5,2',5'-pentachlorobiphenyl co-treated with 2,2',3',4,4',5-hexachlorobiphenyl co-treated with 2,4,5,2',4',5'-hexachlorobiphenyl co-treated with PCB 180] results in decreased expression of TMPRSS11A mRNA (PMID 25510870)
- [2,4,4'-trichlorobiphenyl co-treated with the compound co-treated with 2,4,5,2',5'-pentachlorobiphenyl co-treated with 2,2',3',4,4',5-hexachlorobiphenyl co-treated with 2,4,5,2',4',5'-hexachlorobiphenyl co-treated with PCB 180] results in increased expression of TMPRSS13 mRNA (PMID 25510870)
- [2,4,4'-trichlorobiphenyl co-treated with the compound co-treated with 2,4,5,2',5'-pentachlorobiphenyl co-treated with 2,2',3',4,4',5-hexachlorobiphenyl co-treated with 2,4,5,2',4',5'-hexachlorobiphenyl co-treated with PCB 180] results in decreased expression of TMPRSS2 mRNA (PMID 25510870)
- [2,4,4'-trichlorobiphenyl co-treated with the compound co-treated with 2,4,5,2',5'-pentachlorobiphenyl co-treated with 2,2',3',4,4',5-hexachlorobiphenyl co-treated with 2,4,5,2',4',5'-hexachlorobiphenyl co-treated with PCB 180] results in decreased expression of TMT1A3 mRNA (PMID 25510870)
- [2,4,4'-trichlorobiphenyl co-treated with the compound co-treated with 2,4,5,2',5'-pentachlorobiphenyl co-treated with 2,2',3',4,4',5-hexachlorobiphenyl co-treated with 2,4,5,2',4',5'-hexachlorobiphenyl co-treated with PCB 180] results in decreased expression of TMTC3 mRNA (PMID 25510870)
- [2,4,4'-trichlorobiphenyl co-treated with the compound co-treated with 2,4,5,2',5'-pentachlorobiphenyl co-treated with 2,2',3',4,4',5-hexachlorobiphenyl co-treated with 2,4,5,2',4',5'-hexachlorobiphenyl co-treated with PCB 180] results in decreased expression of TNFRSF8 mRNA (PMID 25510870)
- [2,4,4'-trichlorobiphenyl co-treated with the compound co-treated with 2,4,5,2',5'-pentachlorobiphenyl co-treated with 2,2',3',4,4',5-hexachlorobiphenyl co-treated with 2,4,5,2',4',5'-hexachlorobiphenyl co-treated with PCB 180] results in decreased expression of TNFRSF9 mRNA (PMID 25510870)
- [2,4,4'-trichlorobiphenyl co-treated with the compound co-treated with 2,4,5,2',5'-pentachlorobiphenyl co-treated with 2,2',3',4,4',5-hexachlorobiphenyl co-treated with 2,4,5,2',4',5'-hexachlorobiphenyl co-treated with PCB 180] results in decreased expression of TNFSF12 mRNA (PMID 25510870)
- [2,4,4'-trichlorobiphenyl co-treated with the compound co-treated with 2,4,5,2',5'-pentachlorobiphenyl co-treated with 2,2',3',4,4',5-hexachlorobiphenyl co-treated with 2,4,5,2',4',5'-hexachlorobiphenyl co-treated with PCB 180] results in decreased expression of TNIP3 mRNA (PMID 25510870)
- [2,4,4'-trichlorobiphenyl co-treated with the compound co-treated with 2,4,5,2',5'-pentachlorobiphenyl co-treated with 2,2',3',4,4',5-hexachlorobiphenyl co-treated with 2,4,5,2',4',5'-hexachlorobiphenyl co-treated with PCB 180] results in increased expression of TNRC18 mRNA (PMID 25510870)
- [2,4,4'-trichlorobiphenyl co-treated with the compound co-treated with 2,4,5,2',5'-pentachlorobiphenyl co-treated with 2,2',3',4,4',5-hexachlorobiphenyl co-treated with 2,4,5,2',4',5'-hexachlorobiphenyl co-treated with PCB 180] results in decreased expression of TNS3 mRNA (PMID 25510870)
- [2,4,4'-trichlorobiphenyl co-treated with the compound co-treated with 2,4,5,2',5'-pentachlorobiphenyl co-treated with 2,2',3',4,4',5-hexachlorobiphenyl co-treated with 2,4,5,2',4',5'-hexachlorobiphenyl co-treated with PCB 180] results in decreased expression of TOMM7 mRNA (PMID 25510870)
- [2,4,4'-trichlorobiphenyl co-treated with the compound co-treated with 2,4,5,2',5'-pentachlorobiphenyl co-treated with 2,2',3',4,4',5-hexachlorobiphenyl co-treated with 2,4,5,2',4',5'-hexachlorobiphenyl co-treated with PCB 180] results in increased expression of TOP2A mRNA (PMID 25510870)
- [2,4,4'-trichlorobiphenyl co-treated with the compound co-treated with 2,4,5,2',5'-pentachlorobiphenyl co-treated with 2,2',3',4,4',5-hexachlorobiphenyl co-treated with 2,4,5,2',4',5'-hexachlorobiphenyl co-treated with PCB 180] results in decreased expression of TOPAZ1 mRNA (PMID 25510870)
- [2,4,4'-trichlorobiphenyl co-treated with the compound co-treated with 2,4,5,2',5'-pentachlorobiphenyl co-treated with 2,2',3',4,4',5-hexachlorobiphenyl co-treated with 2,4,5,2',4',5'-hexachlorobiphenyl co-treated with PCB 180] results in increased expression of TOPBP1 mRNA (PMID 25510870)
- [2,4,4'-trichlorobiphenyl co-treated with the compound co-treated with 2,4,5,2',5'-pentachlorobiphenyl co-treated with 2,2',3',4,4',5-hexachlorobiphenyl co-treated with 2,4,5,2',4',5'-hexachlorobiphenyl co-treated with PCB 180] results in decreased expression of TOR3A mRNA (PMID 25510870)
- [2,4,4'-trichlorobiphenyl co-treated with the compound co-treated with 2,4,5,2',5'-pentachlorobiphenyl co-treated with 2,2',3',4,4',5-hexachlorobiphenyl co-treated with 2,4,5,2',4',5'-hexachlorobiphenyl co-treated with PCB 180] results in increased expression of TOX3 mRNA (PMID 25510870)
- [2,4,4'-trichlorobiphenyl co-treated with the compound co-treated with 2,4,5,2',5'-pentachlorobiphenyl co-treated with 2,2',3',4,4',5-hexachlorobiphenyl co-treated with 2,4,5,2',4',5'-hexachlorobiphenyl co-treated with PCB 180] results in decreased expression of TPGS1 mRNA (PMID 25510870)
- [2,4,4'-trichlorobiphenyl co-treated with the compound co-treated with 2,4,5,2',5'-pentachlorobiphenyl co-treated with 2,2',3',4,4',5-hexachlorobiphenyl co-treated with 2,4,5,2',4',5'-hexachlorobiphenyl co-treated with PCB 180] results in decreased expression of TPM3 mRNA (PMID 25510870)
- [2,4,4'-trichlorobiphenyl co-treated with the compound co-treated with 2,4,5,2',5'-pentachlorobiphenyl co-treated with 2,2',3',4,4',5-hexachlorobiphenyl co-treated with 2,4,5,2',4',5'-hexachlorobiphenyl co-treated with PCB 180] results in increased expression of TPM4 mRNA (PMID 25510870)
- [2,4,4'-trichlorobiphenyl co-treated with the compound co-treated with 2,4,5,2',5'-pentachlorobiphenyl co-treated with 2,2',3',4,4',5-hexachlorobiphenyl co-treated with 2,4,5,2',4',5'-hexachlorobiphenyl co-treated with PCB 180] results in increased expression of TPX2 mRNA (PMID 25510870)
- [2,4,4'-trichlorobiphenyl co-treated with the compound co-treated with 2,4,5,2',5'-pentachlorobiphenyl co-treated with 2,2',3',4,4',5-hexachlorobiphenyl co-treated with 2,4,5,2',4',5'-hexachlorobiphenyl co-treated with PCB 180] results in increased expression of TRAIP mRNA (PMID 25510870)
- [2,4,4'-trichlorobiphenyl co-treated with the compound co-treated with 2,4,5,2',5'-pentachlorobiphenyl co-treated with 2,2',3',4,4',5-hexachlorobiphenyl co-treated with 2,4,5,2',4',5'-hexachlorobiphenyl co-treated with PCB 180] results in decreased expression of TRANK1 mRNA (PMID 25510870)
- [2,4,4'-trichlorobiphenyl co-treated with the compound co-treated with 2,4,5,2',5'-pentachlorobiphenyl co-treated with 2,2',3',4,4',5-hexachlorobiphenyl co-treated with 2,4,5,2',4',5'-hexachlorobiphenyl co-treated with PCB 180] results in decreased expression of TRAV3-4 mRNA (PMID 25510870)
- [2,4,4'-trichlorobiphenyl co-treated with the compound co-treated with 2,4,5,2',5'-pentachlorobiphenyl co-treated with 2,2',3',4,4',5-hexachlorobiphenyl co-treated with 2,4,5,2',4',5'-hexachlorobiphenyl co-treated with PCB 180] results in decreased expression of TRAV7-4 mRNA (PMID 25510870)
- [2,4,4'-trichlorobiphenyl co-treated with the compound co-treated with 2,4,5,2',5'-pentachlorobiphenyl co-treated with 2,2',3',4,4',5-hexachlorobiphenyl co-treated with 2,4,5,2',4',5'-hexachlorobiphenyl co-treated with PCB 180] results in decreased expression of TRBV1 mRNA (PMID 25510870)
- [2,4,4'-trichlorobiphenyl co-treated with the compound co-treated with 2,4,5,2',5'-pentachlorobiphenyl co-treated with 2,2',3',4,4',5-hexachlorobiphenyl co-treated with 2,4,5,2',4',5'-hexachlorobiphenyl co-treated with PCB 180] results in decreased expression of TRDN mRNA (PMID 25510870)
- [2,4,4'-trichlorobiphenyl co-treated with the compound co-treated with 2,4,5,2',5'-pentachlorobiphenyl co-treated with 2,2',3',4,4',5-hexachlorobiphenyl co-treated with 2,4,5,2',4',5'-hexachlorobiphenyl co-treated with PCB 180] results in increased expression of TRIM59 mRNA (PMID 25510870)
- [2,4,4'-trichlorobiphenyl co-treated with the compound co-treated with 2,4,5,2',5'-pentachlorobiphenyl co-treated with 2,2',3',4,4',5-hexachlorobiphenyl co-treated with 2,4,5,2',4',5'-hexachlorobiphenyl co-treated with PCB 180] results in increased expression of TRIOBP mRNA (PMID 25510870)
- [2,4,4'-trichlorobiphenyl co-treated with the compound co-treated with 2,4,5,2',5'-pentachlorobiphenyl co-treated with 2,2',3',4,4',5-hexachlorobiphenyl co-treated with 2,4,5,2',4',5'-hexachlorobiphenyl co-treated with PCB 180] results in increased expression of TRIP13 mRNA (PMID 25510870)
- [2,4,4'-trichlorobiphenyl co-treated with the compound co-treated with 2,4,5,2',5'-pentachlorobiphenyl co-treated with 2,2',3',4,4',5-hexachlorobiphenyl co-treated with 2,4,5,2',4',5'-hexachlorobiphenyl co-treated with PCB 180] results in increased expression of TROAP mRNA (PMID 25510870)
- [2,4,4'-trichlorobiphenyl co-treated with the compound co-treated with 2,4,5,2',5'-pentachlorobiphenyl co-treated with 2,2',3',4,4',5-hexachlorobiphenyl co-treated with 2,4,5,2',4',5'-hexachlorobiphenyl co-treated with PCB 180] results in increased expression of TRP53 mRNA (PMID 25510870)
- [2,4,4'-trichlorobiphenyl co-treated with the compound co-treated with 2,4,5,2',5'-pentachlorobiphenyl co-treated with 2,2',3',4,4',5-hexachlorobiphenyl co-treated with 2,4,5,2',4',5'-hexachlorobiphenyl co-treated with PCB 180] results in increased expression of TRP53 protein (PMID 25510870)
- [2,4,4'-trichlorobiphenyl co-treated with the compound co-treated with 2,4,5,2',5'-pentachlorobiphenyl co-treated with 2,2',3',4,4',5-hexachlorobiphenyl co-treated with 2,4,5,2',4',5'-hexachlorobiphenyl co-treated with PCB 180] results in increased expression of TRP53I11 mRNA (PMID 25510870)
- [2,4,4'-trichlorobiphenyl co-treated with the compound co-treated with 2,4,5,2',5'-pentachlorobiphenyl co-treated with 2,2',3',4,4',5-hexachlorobiphenyl co-treated with 2,4,5,2',4',5'-hexachlorobiphenyl co-treated with PCB 180] results in decreased expression of TRPC7 mRNA (PMID 25510870)
- [2,4,4'-trichlorobiphenyl co-treated with the compound co-treated with 2,4,5,2',5'-pentachlorobiphenyl co-treated with 2,2',3',4,4',5-hexachlorobiphenyl co-treated with 2,4,5,2',4',5'-hexachlorobiphenyl co-treated with PCB 180] results in decreased expression of TSGA13 mRNA (PMID 25510870)
- [2,4,4'-trichlorobiphenyl co-treated with the compound co-treated with 2,4,5,2',5'-pentachlorobiphenyl co-treated with 2,2',3',4,4',5-hexachlorobiphenyl co-treated with 2,4,5,2',4',5'-hexachlorobiphenyl co-treated with PCB 180] results in increased expression of TSHZ2 mRNA (PMID 25510870)
- [2,4,4'-trichlorobiphenyl co-treated with the compound co-treated with 2,4,5,2',5'-pentachlorobiphenyl co-treated with 2,2',3',4,4',5-hexachlorobiphenyl co-treated with 2,4,5,2',4',5'-hexachlorobiphenyl co-treated with PCB 180] results in increased expression of TSPAN18 mRNA (PMID 25510870)
- [2,4,4'-trichlorobiphenyl co-treated with the compound co-treated with 2,4,5,2',5'-pentachlorobiphenyl co-treated with 2,2',3',4,4',5-hexachlorobiphenyl co-treated with 2,4,5,2',4',5'-hexachlorobiphenyl co-treated with PCB 180] results in decreased expression of TSPAN2 mRNA (PMID 25510870)
- [2,4,4'-trichlorobiphenyl co-treated with the compound co-treated with 2,4,5,2',5'-pentachlorobiphenyl co-treated with 2,2',3',4,4',5-hexachlorobiphenyl co-treated with 2,4,5,2',4',5'-hexachlorobiphenyl co-treated with PCB 180] results in decreased expression of TSPEAR mRNA (PMID 25510870)
- [2,4,4'-trichlorobiphenyl co-treated with the compound co-treated with 2,4,5,2',5'-pentachlorobiphenyl co-treated with 2,2',3',4,4',5-hexachlorobiphenyl co-treated with 2,4,5,2',4',5'-hexachlorobiphenyl co-treated with PCB 180] results in increased expression of TTC28 mRNA (PMID 25510870)
- [2,4,4'-trichlorobiphenyl co-treated with the compound co-treated with 2,4,5,2',5'-pentachlorobiphenyl co-treated with 2,2',3',4,4',5-hexachlorobiphenyl co-treated with 2,4,5,2',4',5'-hexachlorobiphenyl co-treated with PCB 180] results in decreased expression of TTC3 mRNA (PMID 25510870)
- [2,4,4'-trichlorobiphenyl co-treated with the compound co-treated with 2,4,5,2',5'-pentachlorobiphenyl co-treated with 2,2',3',4,4',5-hexachlorobiphenyl co-treated with 2,4,5,2',4',5'-hexachlorobiphenyl co-treated with PCB 180] results in decreased expression of TTC36 mRNA (PMID 25510870)
- [2,4,4'-trichlorobiphenyl co-treated with the compound co-treated with 2,4,5,2',5'-pentachlorobiphenyl co-treated with 2,2',3',4,4',5-hexachlorobiphenyl co-treated with 2,4,5,2',4',5'-hexachlorobiphenyl co-treated with PCB 180] results in decreased expression of TTC39A mRNA (PMID 25510870)
- [2,4,4'-trichlorobiphenyl co-treated with the compound co-treated with 2,4,5,2',5'-pentachlorobiphenyl co-treated with 2,2',3',4,4',5-hexachlorobiphenyl co-treated with 2,4,5,2',4',5'-hexachlorobiphenyl co-treated with PCB 180] results in increased expression of TTF2 mRNA (PMID 25510870)
- [2,4,4'-trichlorobiphenyl co-treated with the compound co-treated with 2,4,5,2',5'-pentachlorobiphenyl co-treated with 2,2',3',4,4',5-hexachlorobiphenyl co-treated with 2,4,5,2',4',5'-hexachlorobiphenyl co-treated with PCB 180] results in increased expression of TTK mRNA (PMID 25510870)
- [2,4,4'-trichlorobiphenyl co-treated with the compound co-treated with 2,4,5,2',5'-pentachlorobiphenyl co-treated with 2,2',3',4,4',5-hexachlorobiphenyl co-treated with 2,4,5,2',4',5'-hexachlorobiphenyl co-treated with PCB 180] results in decreased expression of TTLL13 mRNA (PMID 25510870)
- [2,4,4'-trichlorobiphenyl co-treated with the compound co-treated with 2,4,5,2',5'-pentachlorobiphenyl co-treated with 2,2',3',4,4',5-hexachlorobiphenyl co-treated with 2,4,5,2',4',5'-hexachlorobiphenyl co-treated with PCB 180] results in decreased expression of TTLL5 mRNA (PMID 25510870)
- [2,4,4'-trichlorobiphenyl co-treated with the compound co-treated with 2,4,5,2',5'-pentachlorobiphenyl co-treated with 2,2',3',4,4',5-hexachlorobiphenyl co-treated with 2,4,5,2',4',5'-hexachlorobiphenyl co-treated with PCB 180] results in decreased expression of TTLL7 mRNA (PMID 25510870)
- [2,4,4'-trichlorobiphenyl co-treated with the compound co-treated with 2,4,5,2',5'-pentachlorobiphenyl co-treated with 2,2',3',4,4',5-hexachlorobiphenyl co-treated with 2,4,5,2',4',5'-hexachlorobiphenyl co-treated with PCB 180] results in decreased expression of TTPA mRNA (PMID 25510870)
- [2,4,4'-trichlorobiphenyl co-treated with the compound co-treated with 2,4,5,2',5'-pentachlorobiphenyl co-treated with 2,2',3',4,4',5-hexachlorobiphenyl co-treated with 2,4,5,2',4',5'-hexachlorobiphenyl co-treated with PCB 180] results in decreased expression of TTR mRNA (PMID 25510870)
- [2,4,4'-trichlorobiphenyl co-treated with the compound co-treated with 2,4,5,2',5'-pentachlorobiphenyl co-treated with 2,2',3',4,4',5-hexachlorobiphenyl co-treated with 2,4,5,2',4',5'-hexachlorobiphenyl co-treated with PCB 180] results in decreased expression of TUBA3A mRNA (PMID 25510870)
- [2,4,4'-trichlorobiphenyl co-treated with the compound co-treated with 2,4,5,2',5'-pentachlorobiphenyl co-treated with 2,2',3',4,4',5-hexachlorobiphenyl co-treated with 2,4,5,2',4',5'-hexachlorobiphenyl co-treated with PCB 180] results in decreased expression of TUBA8 mRNA (PMID 25510870)
- [2,4,4'-trichlorobiphenyl co-treated with the compound co-treated with 2,4,5,2',5'-pentachlorobiphenyl co-treated with 2,2',3',4,4',5-hexachlorobiphenyl co-treated with 2,4,5,2',4',5'-hexachlorobiphenyl co-treated with PCB 180] results in increased expression of TUBA-RS1 mRNA (PMID 25510870)
- [2,4,4'-trichlorobiphenyl co-treated with the compound co-treated with 2,4,5,2',5'-pentachlorobiphenyl co-treated with 2,2',3',4,4',5-hexachlorobiphenyl co-treated with 2,4,5,2',4',5'-hexachlorobiphenyl co-treated with PCB 180] results in decreased expression of TUBG2 mRNA (PMID 25510870)
- [2,4,4'-trichlorobiphenyl co-treated with the compound co-treated with 2,4,5,2',5'-pentachlorobiphenyl co-treated with 2,2',3',4,4',5-hexachlorobiphenyl co-treated with 2,4,5,2',4',5'-hexachlorobiphenyl co-treated with PCB 180] results in increased expression of TUG1 mRNA (PMID 25510870)
- [2,4,4'-trichlorobiphenyl co-treated with the compound co-treated with 2,4,5,2',5'-pentachlorobiphenyl co-treated with 2,2',3',4,4',5-hexachlorobiphenyl co-treated with 2,4,5,2',4',5'-hexachlorobiphenyl co-treated with PCB 180] results in increased expression of TYMS-PS mRNA (PMID 25510870)
- [2,4,4'-trichlorobiphenyl co-treated with the compound co-treated with 2,4,5,2',5'-pentachlorobiphenyl co-treated with 2,2',3',4,4',5-hexachlorobiphenyl co-treated with 2,4,5,2',4',5'-hexachlorobiphenyl co-treated with PCB 180] results in decreased expression of UAP1L1 mRNA (PMID 25510870)
- [2,4,4'-trichlorobiphenyl co-treated with the compound co-treated with 2,4,5,2',5'-pentachlorobiphenyl co-treated with 2,2',3',4,4',5-hexachlorobiphenyl co-treated with 2,4,5,2',4',5'-hexachlorobiphenyl co-treated with PCB 180] results in increased expression of UBE2C mRNA (PMID 25510870)
- [2,4,4'-trichlorobiphenyl co-treated with the compound co-treated with 2,4,5,2',5'-pentachlorobiphenyl co-treated with 2,2',3',4,4',5-hexachlorobiphenyl co-treated with 2,4,5,2',4',5'-hexachlorobiphenyl co-treated with PCB 180] results in increased expression of UBE2T mRNA (PMID 25510870)
- [2,4,4'-trichlorobiphenyl co-treated with the compound co-treated with 2,4,5,2',5'-pentachlorobiphenyl co-treated with 2,2',3',4,4',5-hexachlorobiphenyl co-treated with 2,4,5,2',4',5'-hexachlorobiphenyl co-treated with PCB 180] results in decreased expression of UBE2W mRNA (PMID 25510870)
- [2,4,4'-trichlorobiphenyl co-treated with the compound co-treated with 2,4,5,2',5'-pentachlorobiphenyl co-treated with 2,2',3',4,4',5-hexachlorobiphenyl co-treated with 2,4,5,2',4',5'-hexachlorobiphenyl co-treated with PCB 180] results in increased expression of UBN2 mRNA (PMID 25510870)
- [2,4,4'-trichlorobiphenyl co-treated with the compound co-treated with 2,4,5,2',5'-pentachlorobiphenyl co-treated with 2,2',3',4,4',5-hexachlorobiphenyl co-treated with 2,4,5,2',4',5'-hexachlorobiphenyl co-treated with PCB 180] results in decreased expression of UHMK1 mRNA (PMID 25510870)
- [2,4,4'-trichlorobiphenyl co-treated with the compound co-treated with 2,4,5,2',5'-pentachlorobiphenyl co-treated with 2,2',3',4,4',5-hexachlorobiphenyl co-treated with 2,4,5,2',4',5'-hexachlorobiphenyl co-treated with PCB 180] results in increased expression of UHRF1 mRNA (PMID 25510870)
- [2,4,4'-trichlorobiphenyl co-treated with the compound co-treated with 2,4,5,2',5'-pentachlorobiphenyl co-treated with 2,2',3',4,4',5-hexachlorobiphenyl co-treated with 2,4,5,2',4',5'-hexachlorobiphenyl co-treated with PCB 180] results in decreased expression of UIMC1 mRNA (PMID 25510870)
- [2,4,4'-trichlorobiphenyl co-treated with the compound co-treated with 2,4,5,2',5'-pentachlorobiphenyl co-treated with 2,2',3',4,4',5-hexachlorobiphenyl co-treated with 2,4,5,2',4',5'-hexachlorobiphenyl co-treated with PCB 180] results in increased expression of ULBP1 mRNA (PMID 25510870)

Compound: 2,5,2',5'-tetrachlorobiphenyl (MeSH C009407)
